Curated chemical-gene interactions, Comparative Toxicogenomics Database (part 6 of 7)
Organism: Mus musculus

- [the compound co-treated with sodium arsenite co-treated with monomethylarsonic acid co-treated with Cacodylic Acid] results in decreased expression of SECTM1A mRNA (PMID 34876320)
- [the compound co-treated with sodium arsenite co-treated with monomethylarsonic acid co-treated with Cacodylic Acid] results in increased expression of SELL mRNA (PMID 34876320)
- [the compound co-treated with sodium arsenite co-treated with monomethylarsonic acid co-treated with Cacodylic Acid] results in decreased expression of SEMA7A mRNA (PMID 34876320)
- [the compound co-treated with sodium arsenite co-treated with monomethylarsonic acid co-treated with Cacodylic Acid] results in increased expression of SERPINA1B mRNA (PMID 34876320)
- [the compound co-treated with sodium arsenite co-treated with monomethylarsonic acid co-treated with Cacodylic Acid] results in decreased expression of SERPINC1 mRNA (PMID 34876320)
- [the compound co-treated with sodium arsenite co-treated with monomethylarsonic acid co-treated with Cacodylic Acid] results in increased expression of SERPINF2 mRNA (PMID 34876320)
- [the compound co-treated with sodium arsenite co-treated with monomethylarsonic acid co-treated with Cacodylic Acid] results in increased expression of SFRP4 mRNA (PMID 34876320)
- [the compound co-treated with sodium arsenite co-treated with monomethylarsonic acid co-treated with Cacodylic Acid] results in decreased expression of SGK1 mRNA (PMID 34876320)
- [the compound co-treated with sodium arsenite co-treated with monomethylarsonic acid co-treated with Cacodylic Acid] results in increased expression of SH3D21 mRNA (PMID 34876320)
- [the compound co-treated with sodium arsenite co-treated with monomethylarsonic acid co-treated with Cacodylic Acid] results in decreased expression of SHROOM4 mRNA (PMID 34876320)
- [the compound co-treated with sodium arsenite co-treated with monomethylarsonic acid co-treated with Cacodylic Acid] results in increased expression of SIGLECG mRNA (PMID 34876320)
- [the compound co-treated with sodium arsenite co-treated with monomethylarsonic acid co-treated with Cacodylic Acid] results in increased expression of SLAMF1 mRNA (PMID 34876320)
- [the compound co-treated with sodium arsenite co-treated with monomethylarsonic acid co-treated with Cacodylic Acid] results in increased expression of SLAMF6 mRNA (PMID 34876320)
- [the compound co-treated with sodium arsenite co-treated with monomethylarsonic acid co-treated with Cacodylic Acid] results in increased expression of SLAMF7 mRNA (PMID 34876320)
- [the compound co-treated with sodium arsenite co-treated with monomethylarsonic acid co-treated with Cacodylic Acid] results in decreased expression of SLC10A1 mRNA (PMID 34876320)
- [the compound co-treated with sodium arsenite co-treated with monomethylarsonic acid co-treated with Cacodylic Acid] results in decreased expression of SLC10A6 mRNA (PMID 34876320)
- [the compound co-treated with sodium arsenite co-treated with monomethylarsonic acid co-treated with Cacodylic Acid] results in increased expression of SLC13A1 mRNA (PMID 34876320)
- [the compound co-treated with sodium arsenite co-treated with monomethylarsonic acid co-treated with Cacodylic Acid] results in increased expression of SLC14A1 mRNA (PMID 34876320)
- [the compound co-treated with sodium arsenite co-treated with monomethylarsonic acid co-treated with Cacodylic Acid] results in decreased expression of SLC15A5 mRNA (PMID 34876320)
- [the compound co-treated with sodium arsenite co-treated with monomethylarsonic acid co-treated with Cacodylic Acid] results in decreased expression of SLC16A8 mRNA (PMID 34876320)
- Metformin inhibits the reaction [[the compound results in increased abundance of Arsenic] which results in increased expression of SLC25A20 mRNA] (PMID 37759824)
- Resveratrol inhibits the reaction [[the compound results in increased abundance of Arsenic] which results in increased expression of SLC25A20 mRNA] (PMID 37759824)
- [the compound results in increased abundance of Arsenic] which results in increased expression of SLC25A20 mRNA (PMID 37759824)
- [the compound co-treated with sodium arsenite co-treated with monomethylarsonic acid co-treated with Cacodylic Acid] results in decreased expression of SLC26A2 mRNA (PMID 34876320)
- [the compound co-treated with sodium arsenite co-treated with monomethylarsonic acid co-treated with Cacodylic Acid] results in decreased expression of SLC27A3 mRNA (PMID 34876320)
- [the compound co-treated with sodium arsenite co-treated with monomethylarsonic acid co-treated with Cacodylic Acid] results in increased expression of SLC28A2 mRNA (PMID 34876320)
- [the compound co-treated with sodium arsenite co-treated with monomethylarsonic acid co-treated with Cacodylic Acid] results in increased expression of SLC28A3 mRNA (PMID 34876320)
- [the compound co-treated with sodium arsenite co-treated with monomethylarsonic acid co-treated with Cacodylic Acid] results in increased expression of SLC29A4 mRNA (PMID 34876320)
- Metformin inhibits the reaction [[the compound results in increased abundance of Arsenic] which results in increased expression of SLC2A2 mRNA] (PMID 37759824)
- Resveratrol inhibits the reaction [[the compound results in increased abundance of Arsenic] which results in increased expression of SLC2A2 mRNA] (PMID 37759824)
- [the compound results in increased abundance of Arsenic] which results in increased expression of SLC2A2 mRNA (PMID 37759824)
- [the compound co-treated with sodium arsenite co-treated with monomethylarsonic acid co-treated with Cacodylic Acid] results in decreased expression of SLC2A4RG-PS mRNA (PMID 34876320)
- [the compound co-treated with sodium arsenite co-treated with monomethylarsonic acid co-treated with Cacodylic Acid] results in increased expression of SLC2A5 mRNA (PMID 34876320)
- [the compound co-treated with Quercetin] affects the expression of SLC34A2 mRNA (PMID 37797956)
- [the compound co-treated with sodium arsenite co-treated with monomethylarsonic acid co-treated with Cacodylic Acid] results in decreased expression of SLC34A2 mRNA (PMID 34876320)
- [the compound co-treated with sodium arsenite co-treated with monomethylarsonic acid co-treated with Cacodylic Acid] results in increased expression of SLC38A3 mRNA (PMID 34876320)
- [the compound co-treated with sodium arsenite co-treated with monomethylarsonic acid co-treated with Cacodylic Acid] results in decreased expression of SLC38A8 mRNA (PMID 34876320)
- [the compound co-treated with sodium arsenite co-treated with monomethylarsonic acid co-treated with Cacodylic Acid] results in decreased expression of SLC39A2 mRNA (PMID 34876320)
- [the compound co-treated with sodium arsenite co-treated with monomethylarsonic acid co-treated with Cacodylic Acid] results in increased expression of SLC41A3 mRNA (PMID 34876320)
- [the compound co-treated with sodium arsenite co-treated with monomethylarsonic acid co-treated with Cacodylic Acid] results in decreased expression of SLC5A3 mRNA (PMID 34876320)
- [the compound co-treated with sodium arsenite co-treated with monomethylarsonic acid co-treated with Cacodylic Acid] results in increased expression of SLC5A9 mRNA (PMID 34876320)
- [the compound co-treated with sodium arsenite co-treated with monomethylarsonic acid co-treated with Cacodylic Acid] results in decreased expression of SLC6A18 mRNA (PMID 34876320)
- [the compound co-treated with sodium arsenite co-treated with monomethylarsonic acid co-treated with Cacodylic Acid] results in increased expression of SLC6A20A mRNA (PMID 34876320)
- [the compound co-treated with sodium arsenite co-treated with monomethylarsonic acid co-treated with Cacodylic Acid] results in increased expression of SLC7A9 mRNA (PMID 34876320)
- [the compound co-treated with sodium arsenite co-treated with monomethylarsonic acid co-treated with Cacodylic Acid] results in increased expression of SLC8A3 mRNA (PMID 34876320)
- [the compound co-treated with sodium arsenite co-treated with monomethylarsonic acid co-treated with Cacodylic Acid] results in decreased expression of SLC9A3 mRNA (PMID 34876320)
- [the compound co-treated with sodium arsenite co-treated with monomethylarsonic acid co-treated with Cacodylic Acid] results in increased expression of SLCO5A1 mRNA (PMID 34876320)
- [the compound co-treated with sodium arsenite co-treated with monomethylarsonic acid co-treated with Cacodylic Acid] results in increased expression of SLFN8 mRNA (PMID 34876320)
- [the compound co-treated with sodium arsenite co-treated with monomethylarsonic acid co-treated with Cacodylic Acid] results in increased expression of SNN mRNA (PMID 34876320)
- [the compound co-treated with sodium arsenite co-treated with monomethylarsonic acid co-treated with Cacodylic Acid] results in increased expression of SOAT2 mRNA (PMID 34876320)
- [the compound co-treated with sodium arsenite co-treated with monomethylarsonic acid co-treated with Cacodylic Acid] results in increased expression of SOX1OT mRNA (PMID 34876320)
- [the compound co-treated with sodium arsenite co-treated with monomethylarsonic acid co-treated with Cacodylic Acid] results in increased expression of SP140 mRNA (PMID 34876320)
- [the compound co-treated with sodium arsenite co-treated with monomethylarsonic acid co-treated with Cacodylic Acid] results in decreased expression of SPAG1 mRNA (PMID 34876320)
- [the compound co-treated with sodium arsenite co-treated with monomethylarsonic acid co-treated with Cacodylic Acid] results in increased expression of SPATA6L mRNA (PMID 34876320)
- [the compound co-treated with sodium arsenite co-treated with monomethylarsonic acid co-treated with Cacodylic Acid] results in decreased expression of SPATS1 mRNA (PMID 34876320)
- [the compound co-treated with sodium arsenite co-treated with monomethylarsonic acid co-treated with Cacodylic Acid] results in decreased expression of SPRR1A mRNA (PMID 34876320)
- [the compound co-treated with sodium arsenite co-treated with monomethylarsonic acid co-treated with Cacodylic Acid] results in decreased expression of SPRR2A3 mRNA (PMID 34876320)
- [the compound co-treated with sodium arsenite co-treated with monomethylarsonic acid co-treated with Cacodylic Acid] results in decreased expression of SPRR2H mRNA (PMID 34876320)
- [the compound co-treated with sodium arsenite co-treated with monomethylarsonic acid co-treated with Cacodylic Acid] results in decreased expression of SPRY4 mRNA (PMID 34876320)
- [the compound co-treated with sodium arsenite co-treated with monomethylarsonic acid co-treated with Cacodylic Acid] results in decreased expression of SPTSSB mRNA (PMID 34876320)
- [the compound co-treated with sodium arsenite co-treated with monomethylarsonic acid co-treated with Cacodylic Acid] results in increased expression of SQLE mRNA (PMID 34876320)
- [the compound co-treated with sodium arsenite co-treated with monomethylarsonic acid co-treated with Cacodylic Acid] results in increased expression of SREBF2 mRNA (PMID 34876320)
- [the compound co-treated with sodium arsenite co-treated with monomethylarsonic acid co-treated with Cacodylic Acid] results in increased expression of SRPK3 mRNA (PMID 34876320)
- [the compound co-treated with sodium arsenite co-treated with monomethylarsonic acid co-treated with Cacodylic Acid] results in increased expression of ST3GAL4 mRNA (PMID 34876320)
- [the compound co-treated with sodium arsenite co-treated with monomethylarsonic acid co-treated with Cacodylic Acid] results in increased expression of ST6GALNAC3 mRNA (PMID 34876320)
- [the compound co-treated with sodium arsenite co-treated with monomethylarsonic acid co-treated with Cacodylic Acid] results in increased expression of ST8SIA4 mRNA (PMID 34876320)
- [the compound co-treated with sodium arsenite co-treated with monomethylarsonic acid co-treated with Cacodylic Acid] results in increased expression of ST8SIA6 mRNA (PMID 34876320)
- [the compound co-treated with sodium arsenite co-treated with monomethylarsonic acid co-treated with Cacodylic Acid] results in increased expression of STAP1 mRNA (PMID 34876320)
- Ellagic Acid inhibits the reaction [the compound results in decreased expression of STAR mRNA] (PMID 30503583)
- ferulic acid inhibits the reaction [the compound results in decreased expression of STAR mRNA] (PMID 30503583)
- [the compound co-treated with sodium arsenite co-treated with monomethylarsonic acid co-treated with Cacodylic Acid] results in increased expression of SUSD3 mRNA (PMID 34876320)
- [the compound co-treated with sodium arsenite co-treated with monomethylarsonic acid co-treated with Cacodylic Acid] results in increased expression of SYCP2 mRNA (PMID 34876320)
- [the compound co-treated with sodium arsenite co-treated with monomethylarsonic acid co-treated with Cacodylic Acid] results in increased expression of SYNA mRNA (PMID 34876320)
- [the compound co-treated with sodium arsenite co-treated with monomethylarsonic acid co-treated with Cacodylic Acid] results in decreased expression of SYT5 mRNA (PMID 34876320)
- [the compound co-treated with sodium arsenite co-treated with monomethylarsonic acid co-treated with Cacodylic Acid] results in increased expression of SYT8 mRNA (PMID 34876320)
- [the compound co-treated with sodium arsenite co-treated with monomethylarsonic acid co-treated with Cacodylic Acid] results in increased expression of TBC1D10C mRNA (PMID 34876320)
- [the compound co-treated with sodium arsenite co-treated with monomethylarsonic acid co-treated with Cacodylic Acid] results in increased expression of TBX3OS1 mRNA (PMID 34876320)
- [the compound co-treated with sodium arsenite co-treated with monomethylarsonic acid co-treated with Cacodylic Acid] results in increased expression of TCF23 mRNA (PMID 34876320)
- [the compound co-treated with sodium arsenite co-treated with monomethylarsonic acid co-treated with Cacodylic Acid] results in decreased expression of TCF24 mRNA (PMID 34876320)
- [the compound co-treated with sodium arsenite co-treated with monomethylarsonic acid co-treated with Cacodylic Acid] results in decreased expression of TCP10A mRNA (PMID 34876320)
- [the compound co-treated with sodium arsenite co-treated with monomethylarsonic acid co-treated with Cacodylic Acid] results in decreased expression of TENT5B mRNA (PMID 34876320)
- [the compound co-treated with sodium arsenite co-treated with monomethylarsonic acid co-treated with Cacodylic Acid] results in increased expression of TESPA1 mRNA (PMID 34876320)
- [the compound co-treated with sodium arsenite co-treated with monomethylarsonic acid co-treated with Cacodylic Acid] results in decreased expression of TEX19.1 mRNA (PMID 34876320)
- [the compound co-treated with sodium arsenite co-treated with monomethylarsonic acid co-treated with Cacodylic Acid] results in decreased expression of TGM7 mRNA (PMID 34876320)
- [the compound co-treated with sodium arsenite co-treated with monomethylarsonic acid co-treated with Cacodylic Acid] results in increased expression of THEMIS mRNA (PMID 34876320)
- [the compound co-treated with sodium arsenite co-treated with monomethylarsonic acid co-treated with Cacodylic Acid] results in decreased expression of TIFA mRNA (PMID 34876320)
- [the compound co-treated with sodium arsenite co-treated with monomethylarsonic acid co-treated with Cacodylic Acid] results in decreased expression of TLR8 mRNA (PMID 34876320)
- [the compound co-treated with sodium arsenite co-treated with monomethylarsonic acid co-treated with Cacodylic Acid] results in increased expression of TLR9 mRNA (PMID 34876320)
- [the compound co-treated with sodium arsenite co-treated with monomethylarsonic acid co-treated with Cacodylic Acid] results in decreased expression of TM4SF20 mRNA (PMID 34876320)
- [the compound co-treated with sodium arsenite co-treated with monomethylarsonic acid co-treated with Cacodylic Acid] results in decreased expression of TMED6 mRNA (PMID 34876320)
- [the compound co-treated with sodium arsenite co-treated with monomethylarsonic acid co-treated with Cacodylic Acid] results in decreased expression of TMEM140 mRNA (PMID 34876320)
- [the compound co-treated with sodium arsenite co-treated with monomethylarsonic acid co-treated with Cacodylic Acid] results in increased expression of TMEM156 mRNA (PMID 34876320)
- [the compound co-treated with sodium arsenite co-treated with monomethylarsonic acid co-treated with Cacodylic Acid] results in increased expression of TMEM17 mRNA (PMID 34876320)
- [the compound co-treated with sodium arsenite co-treated with monomethylarsonic acid co-treated with Cacodylic Acid] results in increased expression of TMEM266 mRNA (PMID 34876320)
- [the compound co-treated with sodium arsenite co-treated with monomethylarsonic acid co-treated with Cacodylic Acid] results in increased expression of TMEM71 mRNA (PMID 34876320)
- [the compound co-treated with sodium arsenite co-treated with monomethylarsonic acid co-treated with Cacodylic Acid] results in increased expression of TNFRSF13B mRNA (PMID 34876320)
- [the compound co-treated with sodium arsenite co-treated with monomethylarsonic acid co-treated with Cacodylic Acid] results in increased expression of TNFRSF13C mRNA (PMID 34876320)
- [the compound co-treated with sodium arsenite co-treated with monomethylarsonic acid co-treated with Cacodylic Acid] results in decreased expression of TNFRSF25 mRNA (PMID 34876320)
- [the compound co-treated with sodium arsenite co-treated with monomethylarsonic acid co-treated with Cacodylic Acid] results in increased expression of TNFSF11 mRNA (PMID 34876320)
- [the compound co-treated with sodium arsenite co-treated with monomethylarsonic acid co-treated with Cacodylic Acid] results in increased expression of TNFSF8 mRNA (PMID 34876320)
- [the compound co-treated with sodium arsenite co-treated with monomethylarsonic acid co-treated with Cacodylic Acid] results in increased expression of TNNI2 mRNA (PMID 34876320)
- [the compound co-treated with sodium arsenite co-treated with monomethylarsonic acid co-treated with Cacodylic Acid] results in increased expression of TNNT3 mRNA (PMID 34876320)
- [the compound co-treated with sodium arsenite co-treated with monomethylarsonic acid co-treated with Cacodylic Acid] results in decreased expression of TPPP mRNA (PMID 34876320)
- [the compound co-treated with sodium arsenite co-treated with monomethylarsonic acid co-treated with Cacodylic Acid] results in decreased expression of TRA2A mRNA (PMID 34876320)
- [the compound co-treated with sodium arsenite co-treated with monomethylarsonic acid co-treated with Cacodylic Acid] results in increased expression of TRAF1 mRNA (PMID 34876320)
- [the compound co-treated with sodium arsenite co-treated with monomethylarsonic acid co-treated with Cacodylic Acid] results in increased expression of TRAF3IP3 mRNA (PMID 34876320)
- [the compound co-treated with sodium arsenite co-treated with monomethylarsonic acid co-treated with Cacodylic Acid] results in increased expression of TRANK1 mRNA (PMID 34876320)
- [the compound co-treated with sodium arsenite co-treated with monomethylarsonic acid co-treated with Cacodylic Acid] results in decreased expression of TRAT1 mRNA (PMID 34876320)
- [the compound co-treated with sodium arsenite co-treated with monomethylarsonic acid co-treated with Cacodylic Acid] results in increased expression of TRBC1 mRNA (PMID 34876320)
- [the compound co-treated with sodium arsenite co-treated with monomethylarsonic acid co-treated with Cacodylic Acid] results in increased expression of TRIM30B mRNA (PMID 34876320)
- [the compound co-treated with sodium arsenite co-treated with monomethylarsonic acid co-treated with Cacodylic Acid] results in decreased expression of TRIM6 mRNA (PMID 34876320)
- [the compound co-treated with sodium arsenite co-treated with monomethylarsonic acid co-treated with Cacodylic Acid] results in decreased expression of TRMT112-PS1 mRNA (PMID 34876320)
- [the compound co-treated with sodium arsenite co-treated with monomethylarsonic acid co-treated with Cacodylic Acid] results in increased expression of TRPC3 mRNA (PMID 34876320)
- [the compound co-treated with sodium arsenite co-treated with monomethylarsonic acid co-treated with Cacodylic Acid] results in increased expression of TRPV3 mRNA (PMID 34876320)
- [the compound co-treated with Quercetin] affects the expression of TRPV6 mRNA (PMID 37797956)
- [the compound co-treated with sodium arsenite co-treated with monomethylarsonic acid co-treated with Cacodylic Acid] results in increased expression of TRPV6 mRNA (PMID 34876320)
- [the compound co-treated with sodium arsenite co-treated with monomethylarsonic acid co-treated with Cacodylic Acid] results in increased expression of TSPAN32 mRNA (PMID 34876320)
- [the compound co-treated with sodium arsenite co-treated with monomethylarsonic acid co-treated with Cacodylic Acid] results in decreased expression of TTC41 mRNA (PMID 34876320)
- [the compound co-treated with sodium arsenite co-treated with monomethylarsonic acid co-treated with Cacodylic Acid] results in decreased expression of TTLL2 mRNA (PMID 34876320)
- [the compound co-treated with sodium arsenite co-treated with monomethylarsonic acid co-treated with Cacodylic Acid] results in decreased expression of TTLL3 mRNA (PMID 34876320)
- [the compound co-treated with sodium arsenite co-treated with monomethylarsonic acid co-treated with Cacodylic Acid] results in increased expression of TTLL9 mRNA (PMID 34876320)
- [the compound co-treated with sodium arsenite co-treated with monomethylarsonic acid co-treated with Cacodylic Acid] results in increased expression of TTYH3 mRNA (PMID 34876320)
- [the compound co-treated with sodium arsenite co-treated with monomethylarsonic acid co-treated with Cacodylic Acid] results in increased expression of TXK mRNA (PMID 34876320)
- [the compound co-treated with sodium arsenite co-treated with monomethylarsonic acid co-treated with Cacodylic Acid] results in increased expression of UCP2 mRNA (PMID 34876320)
- [the compound co-treated with sodium arsenite co-treated with monomethylarsonic acid co-treated with Cacodylic Acid] results in increased expression of UGT1A2 mRNA (PMID 34876320)
- [the compound co-treated with sodium arsenite co-treated with monomethylarsonic acid co-treated with Cacodylic Acid] results in increased expression of UGT1A5 mRNA (PMID 34876320)
- [the compound co-treated with sodium arsenite co-treated with monomethylarsonic acid co-treated with Cacodylic Acid] results in increased expression of ULBP1 mRNA (PMID 34876320)
- [the compound co-treated with sodium arsenite co-treated with monomethylarsonic acid co-treated with Cacodylic Acid] results in increased expression of VCAM1 mRNA (PMID 34876320)
- [the compound co-treated with sodium arsenite co-treated with monomethylarsonic acid co-treated with Cacodylic Acid] results in decreased expression of VEGFA mRNA (PMID 34876320)
- [the compound co-treated with sodium arsenite co-treated with monomethylarsonic acid co-treated with Cacodylic Acid] results in decreased expression of VMN1R91 mRNA (PMID 34876320)
- [the compound co-treated with sodium arsenite co-treated with monomethylarsonic acid co-treated with Cacodylic Acid] results in decreased expression of VNN1 mRNA (PMID 34876320)
- [the compound co-treated with sodium arsenite co-treated with monomethylarsonic acid co-treated with Cacodylic Acid] results in increased expression of VPREB3 mRNA (PMID 34876320)
- [the compound co-treated with sodium arsenite co-treated with monomethylarsonic acid co-treated with Cacodylic Acid] results in decreased expression of VPS25 mRNA (PMID 34876320)
- [the compound co-treated with sodium arsenite co-treated with monomethylarsonic acid co-treated with Cacodylic Acid] results in increased expression of WAS mRNA (PMID 34876320)
- [the compound co-treated with sodium arsenite co-treated with monomethylarsonic acid co-treated with Cacodylic Acid] results in increased expression of WDFY4 mRNA (PMID 34876320)
- [the compound co-treated with sodium arsenite co-treated with monomethylarsonic acid co-treated with Cacodylic Acid] results in increased expression of WDR31 mRNA (PMID 34876320)
- [the compound co-treated with sodium arsenite co-treated with monomethylarsonic acid co-treated with Cacodylic Acid] results in decreased expression of WDR54 mRNA (PMID 34876320)
- [the compound co-treated with sodium arsenite co-treated with monomethylarsonic acid co-treated with Cacodylic Acid] results in decreased expression of XKR8 mRNA (PMID 34876320)
- [the compound co-treated with sodium arsenite co-treated with monomethylarsonic acid co-treated with Cacodylic Acid] results in increased expression of XLR4C mRNA (PMID 34876320)
- [the compound co-treated with sodium arsenite co-treated with monomethylarsonic acid co-treated with Cacodylic Acid] results in increased expression of XPNPEP2 mRNA (PMID 34876320)
- [the compound co-treated with sodium arsenite co-treated with monomethylarsonic acid co-treated with Cacodylic Acid] results in increased expression of ZAP70 mRNA (PMID 34876320)
- [the compound co-treated with sodium arsenite co-treated with monomethylarsonic acid co-treated with Cacodylic Acid] results in decreased expression of ZBTB16 mRNA (PMID 34876320)
- [the compound co-treated with sodium arsenite co-treated with monomethylarsonic acid co-treated with Cacodylic Acid] results in decreased expression of ZBTB40 mRNA (PMID 34876320)
- [the compound co-treated with sodium arsenite co-treated with monomethylarsonic acid co-treated with Cacodylic Acid] results in increased expression of ZC3H6 mRNA (PMID 34876320)
- [the compound co-treated with sodium arsenite co-treated with monomethylarsonic acid co-treated with Cacodylic Acid] results in increased expression of ZDHHC19 mRNA (PMID 34876320)

Compound: sodium arsenate (MeSH C009277)
